yefM regulon
Escherichia coli K-12 MG1655, CoryneRegNet 7

Regulator gene: b2017, YefM antitoxin of the YoeB-YefM toxin-antitoxin pair and DNA binding transcriptional repressor

Repressed targets (2):
Operon starting at b2017
  - yefM (b2017), YefM antitoxin of the YoeB-YefM toxin-antitoxin pair and DNA binding transcriptional repressor: site CTTTTGTACAGTTC and TCATTGTACAATGA, experimental (RegulonDB)
  - yoeB (b4539), ribosome-dependent mRNA interferase toxin YoeB: experimental (RegulonDB)
